Candidate Homo sapiens genes, from OCR of the figure and alias matching: IRS2, PTEN, PDK1, TSC2, TSC1, RHEB, MTOR

Caption: The Yin and Yang of PI3K vs PTEN in the regulation of beta cell proliferation. This is a greatly oversimplified schematic of the receptor-to-PI3K-to-proliferation pathway, focusing on PI3K (in green, because it activates the mitogenic pathway) and PTEN (in red because it inhibits the mitogenic pathway). In this example, a GPCR (such the GLP-1 receptor) activates PI3K via a G-protein (such as Gq); or a tyrosine kinase receptor, such as the insulin receptor (IR) or IGF-1 receptor (IGFR) activates PI3K via adaptor proteins, or in some cases directly. This leads to a sequence of downstream events including generation of PIP3, its activation of PDK1, which phosphorylates Akt/PKB, which in turn phosphorylates, thereby inhibiting, TSC1 and 2; this releases the small G-protein, Rheb, so that it can phosphorylate and activate MTOR. Active MTOR, through a complex series of downstream events, leads to proliferation. Not shown in the figure, this pathway interacts with a variety of other mitogenic and survival pathways, including, but not limited to, the Ras/Raf/MAPK pathways, JAK–STAT signalling pathways and PKC signalling pathways. For readers who prefer more detail, Shi et al [17] provide illustrations of PTEN intracellular compartmentalisation and regulation of its levels and activity. In the context of the accompanying report by Yang et al [13], the key point is that PTEN is placed near the top of this pathway, and thus in a pivotal position for controlling the entire pathway. It balances the pro-mitogenic activity of PI3K: its loss is permissive for increased activity in the pathway (and thus proliferation); conversely, its overexpression inhibits the pathway, reducing proliferation, and serving as a tumour suppressor protein (inhibiting proliferation)
Paper: Good news for the ageing beta cell. Aaron Bender, et al. Diabetologia. ;57(2):265-269. PMC3900498, F1
Pathway figure: Yin and Yang of PI3K vs PTEN in the regulation of beta cell proliferation
